RNF130: pathway-derived functional interactions
Reactome functional interaction network. Organism: Homo sapiens.

- RNF130 is acted on by [expression control] NR3C1.